Organism: Homo sapiens
EC: 2.4.1.65, 2.4.1.152, 2.4.1.-
Specific function: May catalyze alpha-1,3 and alpha-1,4 glycosidic linkages involved in the expression of Vim-2, Lewis A, Lewis B, sialyl Lewis X and Lewis X/SSEA-1 antigens. May be involved in blood group Lewis determination; Lewis-positive (Le(+)) individuals have an active enzyme while Lewis-negative (Le(-)) individuals have an inactive enzyme. Also acts on the corresponding 1,4-galactosyl derivative, forming 1,3-L-fucosyl links.

## Reactions
GDP-L-fucose + beta-D-galactosyl-(1->3)-N-acetyl-D-glucosaminyl-R = Guanosine diphosphate + beta-D-galactosyl-(1->3)-(alpha-L-fucosyl-(1->4))-N-acetyl-beta-D-glucosaminyl-R (experimental data)
GDP-L-fucose + Paragloboside = GDP+III3Fuc-nLc4Cer (experimental data; R06025)
GDP-L-fucose + nLc6Cer = GDP+V3Fuc-nLc6Cer (experimental data; R06038)
GDP-L-fucose + nLc8Cer = GDP+ (experimental data; R06039)
GDP-L-fucose + Sialyl-3-paragloboside = GDP+IV3NeuAc,III3Fuc-nLc4Cer (experimental data; R06075)
GDP-L-fucose + VI2Fuc-nLc6 = GDP+ (experimental data; R06076)
GDP-L-fucose + IV2Fuc-nLc4Cer = GDP+III3,IV2Fuc-nLc4Cer (experimental data; R06095)
GDP-L-fucose + Lc4Cer = GDP+Fuc-Lc4Cer (experimental data; R06155)
GDP-L-fucose + Type IA glycolipid = GDP+ (experimental data; R06162)
GDP-L-fucose + IV2Fuc-Lc4Cer = GDP+IV2Fuc,III4Fuc-Lc4Cer (experimental data; R06163)
GDP-L-fucose + Type IB glycolipid = GDP+ (experimental data; R06164)
GDP-L-fucose + 3'-isoLM1 = GDP+Fuc-3'-isoLM1 (experimental data; R06165)
GDP-L-fucose + V3Fuc-nLc6Cer = GDP+V3Fuc,III3Fuc-nLc6Cer (experimental data; R06221)
GDP-L-fucose+ = GDP+ (experimental data; R06222)
GDP-L-fucose+ = GDP+ (experimental data; R06224)
GDP-L-fucose+ = GDP+ (experimental data; R06227)
GDP-L-fucose + nLc6Cer = GDP+III3Fuc-nLc6Cer (experimental data; R06230)

## Pathways
Glycosphingolipid biosynthesis - lacto and neolacto series (map00601); protein glycosylation

## Associated metabolites
GDP-L-fucose; Guanosine diphosphate; 3'-Sialyl-N-acetyllactosamine; Lewis b

## Gene Ontology
Biological process: macromolecule glycosylation; protein glycosylation; cell-cell recognition; oligosaccharide biosynthetic process
Cellular component: Golgi cisterna membrane; integral to membrane; membrane
Molecular function: 3-galactosyl-N-acetylglucosaminide 4-alpha-L-fucosyltransferase activity; alpha-(1->3)-fucosyltransferase activity

Protein: Galactoside 3(4)-L-fucosyltransferase (gene FUT3, UniProt P21217, HMDBP11739, locus 19p13.3); also called Blood group Lewis alpha-4-fucosyltransferase, Fucosyltransferase 3, Fucosyltransferase III, Lewis FT, FucT-III